# hsa-miR-6854-5p

Organism: Homo sapiens
Source: miRTarBase
Content: experimentally tested microRNA to target interactions; genes are those of the organism named

Weak evidence from HITS-CLIP, PMID 19536157 (5):
ANKS1A, GEMIN4, PGPEP1, TGFBI, TGOLN2

Weak evidence from HITS-CLIP, PMID 23313552 (9):
- FITM2 (fat storage inducing transmembrane protein 2)
- SMC1A (structural maintenance of chromosomes 1A)
- CREB3L2 (cAMP responsive element binding protein 3 like 2)
- NKD1 (NKD inhibitor of Wnt signaling pathway 1)
- KIAA1143 (KIAA1143)
- CAMKK2 (calcium/calmodulin dependent protein kinase kinase 2)
- SERPINH1 (serpin family H member 1)
- JARID2 (jumonji and AT-rich interaction domain containing 2)
- PTBP1 (polypyrimidine tract binding protein 1)

Weak evidence from HITS-CLIP, PMID 23706177 (1):
UBL3

Weak evidence from HITS-CLIP, PMID 23824327 (16):
- TMEM154 (transmembrane protein 154)
- BSPRY (B-box and SPRY domain containing)
- AKR7L (aldo-keto reductase family 7 like (gene/pseudogene))
- IL23R (interleukin 23 receptor)
- CCRL2 (C-C motif chemokine receptor like 2)
- TOR1B (torsin family 1 member B)
- NCBP3 (nuclear cap binding subunit 3)
- ADAMTS18 (ADAM metallopeptidase with thrombospondin type 1 motif 18)
- PNRC1 (proline rich nuclear receptor coactivator 1)
- DDX19A (DEAD-box helicase 19A)
- ZFP69B (ZFP69 zinc finger protein B)
- RRAD (RRAD, Ras related glycolysis inhibitor and calcium channel regulator)
- CEP89 (centrosomal protein 89)
- PTGR2 (prostaglandin reductase 2)
- NUDT19 (nudix hydrolase 19)
- ZNF841 (zinc finger protein 841)

Weak evidence from HITS-CLIP, PMID 27418678 (1):
- PCDH17 (protocadherin 17)

Weak evidence from PAR-CLIP, PMID 20371350 (5):
C5orf24 CSDE1 SCAMP2 SLC35G1 TRIB1

Weak evidence from PAR-CLIP, PMID 21572407 (2):
PALM2AKAP2 SC5D

Weak evidence from PAR-CLIP, PMID 22012620 (5):
CYP27C1 JADE1 KLHL3 RAB18 ZNF451

Weak evidence from PAR-CLIP, PMID 22100165 (6):
CDR1, LEPROTL1, TSPYL1, ZNF488, UBE2D3, POLDIP2

Weak evidence from PAR-CLIP, PMID 22291592 (1):
PRDM2

Weak evidence from PAR-CLIP, PMID 23446348 (2):
- CAMSAP2 (calmodulin regulated spectrin associated protein family member 2)
- LAPTM4B (lysosomal protein transmembrane 4 beta)

Weak evidence from PAR-CLIP, PMID 23592263 (15):
LAMA4, PISD, UHMK1, SEC22C, HSPA4, LCOR, TMEM81, KIF21B, RMI1, SUPT16H, SLC7A5, PPP1R16B, HLA-A, BTG2, HLA-C

Weak evidence from PAR-CLIP, PMID 23708386 (1):
- SSTR3 (somatostatin receptor 3)

Weak evidence from PAR-CLIP, PMID 24398324 (2):
POLD3 TXNIP

Weak evidence from PAR-CLIP, PMID 26701625 (9):
BCL2L12, CDKN1A, CLDN7, INAFM1, NANP, PLEC, RBFOX2, S100A16, SEC24C

Weak evidence from PAR-CLIP, PMID 27292025 (3):
GPSM2 KLHL7 PLXDC2
